Reaction: H2O + L-Homocysteine thiolactone <-> L-Homocysteine (SABIO-RK)

Homo sapiens: bleomycin hydrolase (EC 3.4.22.40), BLMH (Q13867). Source: Protective mechanisms against homocysteine toxicity: the role of bleomycin hydrolase (PMID 16769724).
  L-Homocysteine thiolactone + H2O => L-Homocysteine; tissue placenta
  values for wildtype His-tagged, pH 7.4, 25.0 °C: kcat/Km(L-Homocysteine thiolactone) 1000 M^-1 s^-1
Saccharomyces cerevisiae: bleomycin hydrolase (EC 3.4.22.40), LAP3 (Q01532). Source: Protective mechanisms against homocysteine toxicity: the role of bleomycin hydrolase (PMID 16769724).
  L-Homocysteine thiolactone + H2O => L-Homocysteine
  L-Homocysteine thiolactone + H2O => L-Homocysteine; inhibited by Leu-Ala
  values for wildtype His-tagged, pH 7.4, 25.0 °C: kcat/Km(L-Homocysteine thiolactone) 1000 M^-1 s^-1